A KEGG ortholog group

Reactions catalysed
gamma-Oxalocrotonate <=> 2-Hydroxy-2,4-pentadienoate + CO2 (R02602)
2-Oxo-5-methyl-cis-muconate <=> 2-Hydroxy-cis-hex-2,4-dienoate + CO2 (R05374)

Pathways
Benzoate degradation (map00362)
Dioxin degradation (map00621)
Xylene degradation (map00622)
Metabolic pathways (map01100)
Microbial metabolism in diverse environments (map01120)
Degradation of aromatic compounds (map01220)

Modules
Catechol meta-cleavage, catechol => acetyl-CoA / 4-methylcatechol => propanoyl-CoA (M00569)

Functional classification
Enzymes > 4. Lyases > 4.1  Carbon-carbon lyases > 4.1.1  Carboxy-lyases > 4.1.1.77  this ortholog

The ortholog described above: 2-oxo-3-hexenedioate decarboxylase
KEGG ortholog K01617
Symbol: dmpH, xylI, nahK
EC: 4.1.1.77

Cross-references
GO: 0047437

References
Shingler V et al. Nucleotide sequence and functional analysis of the complete phenol/3,4-dimethylphenol catabolic pathway of Pseudomonas sp. strain CF600. J Bacteriol 174:711-24 (1992) PMID:1732207
